EC 6.3.2.9: UDP-N-acetylmuramoyl-L-alanine-D-glutamate ligase (BRENDA) (part 1 of 3)
Reaction: ATP + UDP-N-acetyl-alpha-D-muramoyl-L-alanine + D-glutamate = ADP + phosphate + UDP-N-acetyl-alpha-D-muramoyl-L-alanyl-D-glutamate
Class: Ligases > Forming carbon-nitrogen bonds > Acid—amino-acid ligases (peptide synthases)
Synonyms: UDP-N-acetylmuramoyl-L-alanyl-D-glutamate synthetase, Synthetase, uridine diphospho-N-acetylmuramoylalanyl-D-glutamate, Uridine diphospho-N-acetylmuramoylalanyl-D-glutamate synthetase, D-Glutamate-adding enzyme, D-Glutamic acid-adding enzyme, Uridine diphosphate N-acetylmuramoyl-L-alanine:D-glutamate ligase, UDPMurNAc-L-alanine:D-glutamate ligase (ADP-forming), UDP-Mur-Nac-L-Ala:L-Glu ligase, UDP-N-acetylmuramoyl-L-alanine:D-glutamate ligase, D-glutamic acid adding enzyme, MurD ligase, MurD cell wall enzyme, MurD, UDP-N-acetylmuramoyl-L-alanine:D-glutamateligase
BRENDA pathways: peptidoglycan biosynthesis
KEGG pathways: Peptidoglycan biosynthesis
MetaCyc pathways: UDP-N-acetylmuramoyl-pentapeptide biosynthesis I (meso-diaminopimelate containing); UDP-N-acetylmuramoyl-pentapeptide biosynthesis II (lysine-containing)

Protein:
- Staphylococcus aureus, Escherichia coli, Escherichia coli JM83(pMLD58), Staphylococcus pyogenes, Staphylococcus pyogenes MB4439, Pseudomonas aeruginosa [Ito 1962, Nathenson 1964, Pratviel-Sosa 1994, Ikeda 1990, Gegnas 1998, Bouhss 1999b, El-Sherbeini 1998, Bouhss 2002, Auger 1998, Paradis-Bleau 2006, Humljan 2006, Frlan 2008, Kristan 2009, Patin 2010]
- 168; Bacillus subtilis, Bacillus subtilis 168 [Reusch 1982]
- 9602; Lysinibacillus sphaericus, Lysinibacillus sphaericus 9602 [Linnett 1974]
- JM83(pMLD58), overproducing strain; Escherichia coli [Vaganay 1996, Tanner 1996]
- K12; Escherichia coli [Mengin-Lecreulx 1982, Michaud 1987]
- K12 Km83, an overproducing strain that harbours recombinant plasmids bearing the murD gene under the control of the lac Pg promoter, JM83(pDML13) and JM83(pMLD50); Escherichia coli [Pratviel-Sosa 1991]
- gene murD; Escherichia coli [Bratkovic 2008, Perdih 2008]
- strain DH5alpha; Escherichia coli, Escherichia coli DH5-alpha [Bouhss 1999a]
- temperature-sensitive mutants with defective cell wall biosynthesis, TOF-95, TOF-9, TOF-123, TOF-1; Staphylococcus aureus [Good 1972]
- murD (A5U4I2) (gene m-murD or Rv2155c); Mycobacterium tuberculosis, Mycobacterium tuberculosis H37Ra / ATCC 25177 [Thakur 2008]
- murD (P0A091) (clinical isolates of strain R27); Staphylococcus aureus [El-Sherbeini 1998]
- murD (P14900); Escherichia coli, Escherichia coli JM83(pMLD58) [Bertrand 1997, Bertrand 1999, Bertrand 2000, Kotnik 2007, Turk 2009, Simcic 2009, Perdih 2009, Sosic 2011, Tomasic 2011a, Zidar 2010, Tomasic 2011b, Tomasic 2012, Sink 2016]
- murD (P9WJL5); Mycobacterium tuberculosis, Mycobacterium tuberculosis H37Rv [Isa 2019]
- murD (Q8F7V4); Leptospira interrogans [Umamaheswari 2010]

Reaction and mechanism:
- ATP + UDP-N-acetyl-alpha-D-muramoyl-L-alanine + D-glutamate = ADP + phosphate + UDP-N-acetyl-alpha-D-muramoyl-L-alanyl-D-glutamate (a tetrahedral transition state follows the acyl phosphate in the reaction pathway); Escherichia coli [Vaganay 1996]
- ATP + UDP-N-acetyl-alpha-D-muramoyl-L-alanine + D-glutamate = ADP + phosphate + UDP-N-acetyl-alpha-D-muramoyl-L-alanyl-D-glutamate (reaction via tetrahedral intermediate. The enzyme performs binding of the substrates with an ordered kinetic mechanism in which ligand binding inevitably closes the active site. Reaction mechanism and structure analysis, overview); Escherichia coli [Sink 2016]
- ATP + UDP-N-acetyl-alpha-D-muramoyl-L-alanine + D-glutamate = ADP + phosphate + UDP-N-acetyl-alpha-D-muramoyl-L-alanyl-D-glutamate (the catalytic mechanism involves a tetrahedral intermediate); Escherichia coli [Perdih 2008]

Natural substrates and products:
- ATP + UDP-N-acetyl-alpha-D-muramoyl-L-alanine + D-glutamate -> ADP + phosphate + UDP-N-acetyl-alpha-D-muramoyl-L-alanyl-D-glutamate; Mycobacterium tuberculosis, Mycobacterium tuberculosis H37Rv [Isa 2019]
- ATP + UDP-N-acetylmuramoyl-L-Ala + Glu -> ? (activity is not in excess in the cell under normal growth conditions, but its amount is adjusted to the requirements of peptidoglycan synthesis); Escherichia coli [Mengin-Lecreulx 1982]
- ATP + UDP-N-acetylmuramoyl-L-Ala + Glu -> ? (key role in peptidoglycan biosynthesis); Escherichia coli [Tanner 1996, Bertrand 1997]
- ATP + UDP-N-acetylmuramyl-L-alanine + D-glutamate -> ADP + phosphate + UDP-N-acetylmuramoyl-L-alanyl-D-glutamate; Escherichia coli [Frlan 2008, Perdih 2008]
- ATP + UDP-N-acetylmuramyl-L-alanine + D-glutamate -> ADP + phosphate + UDP-N-acetylmuramoyl-L-alanyl-D-glutamate (MurD is essential for cytoplasmic bacterial cell wall biosynthesis); Escherichia coli [Bratkovic 2008]
- ATP + UDP-N-acetylmuramyl-L-alanine + D-glutamate -> ADP + phosphate + UDP-N-acetylmuramoyl-L-alanyl-D-glutamate (the ligase MurD is involved in the process of peptidoglycan biosynthesis by catalyzing the addition of D-glutamate to the nucleotide precursor UDP-N-acetylmuramoyl-L-alanine); Mycobacterium tuberculosis, Mycobacterium tuberculosis H37Ra / ATCC 25177 [Thakur 2008]

Substrates and products:
- enzyme MurD catalyzes the addition of D-glutamic acid to UDP-MurNAc-L-Ala in the presence of ATP; Escherichia coli [Sink 2016]
- structure-function analysis by hybrid quantum mechanical/molecular mechanical replica path method, three possible reaction pathways via tetrahedral intermediate, overview; Escherichia coli [Perdih 2008]
- ATP + 1-phospho-N-acetylmuramoyl-L-Ala + Glu -> ADP + phosphate + 1-phospho-N-acetylmuramoyl-L-Ala-D-Glu; Escherichia coli [Michaud 1987]
- ATP + dihydrouridine 5'-diphosphate-N-acetylmuramoyl-L-Ala + Glu -> ADP + phosphate + dihydrouridine 5'-diphosphate-N-acetylmuramoyl-L-Ala-D-Glu; Escherichia coli [Michaud 1987]
- ATP + UDP-N-acetyl-alpha-D-muramoyl-L-alanine + D-glutamate -> ADP + phosphate + UDP-N-acetyl-alpha-D-muramoyl-L-alanyl-D-glutamate; Escherichia coli [Sink 2016]
- ATP + UDP-N-acetyl-alpha-D-muramoyl-L-alanine + D-glutamate -> ADP + phosphate + UDP-N-acetyl-alpha-D-muramoyl-L-alanyl-D-glutamate (ATP in form of MgATP2-); Escherichia coli [Pratviel-Sosa 1991]
- ATP + UDP-N-acetylmuramate-L-alanine + D-glutamate -> ADP + phosphate + UDP-N-acetylmuramoyl-L-alanyl-D-glutamate; Escherichia coli [Turk 2009, Kristan 2009]
- ATP + UDP-N-acetylmuramate-L-alanine + D-glutamate <=> ADP + phosphate + UDP-N-acetylmuramoyl-L-alanyl-D-glutamate; Escherichia coli, Escherichia coli DH5-alpha [Bouhss 1999a]
- ATP + UDP-N-acetylmuramate-L-alanine -> adenosine 5'-tetraphosphate; Escherichia coli, Escherichia coli JM83(pAM1005), Escherichia coli JM83(pMLD58) [Bouhss 1999b]
- ATP + UDP-N-acetylmuramoyl-L-Ala + (+/-)trans-1-amino-3-carboxy-cyclohexanecarboxylic acid -> ADP + phosphate + UDP-N-acetylmuramoyl-L-Ala-(+/-)trans-1-amino-3-carboxy-cyclohexanecarboxylic acid; Escherichia coli [Pratviel-Sosa 1994]
- ATP + UDP-N-acetylmuramoyl-L-Ala + (+/-)trans-1-amino-3-carboxy-cyclopentanecarboxylic acid -> ADP + phosphate + UDP-N-acetylmuramoyl-L-Ala-(+/-)trans-1-amino-3-carboxy-cyclopentanecarboxylic acid; Escherichia coli [Pratviel-Sosa 1994]
- ATP + UDP-N-acetylmuramoyl-L-Ala + alpha-methyl-DL-Glu -> ADP + phosphate + UDP-N-acetylmuramoyl-L-Ala-alpha-methyl-DL-Glu; Staphylococcus aureus [Nathenson 1964]
- ATP + UDP-N-acetylmuramoyl-L-Ala + D-erythro-3-methylglutamic acid -> ADP + phosphate + UDP-N-acetylmuramoyl-L-Ala-D-erythro-3-methylglutamic acid; Escherichia coli [Pratviel-Sosa 1994]
- ATP + UDP-N-acetylmuramoyl-L-Ala + D-erythro-4-methylglutamic acid -> ADP + phosphate + UDP-N-acetylmuramoyl-L-Ala-D-erythro-4-methylglutamic acid; Escherichia coli [Pratviel-Sosa 1994]
- ATP + UDP-N-acetylmuramoyl-L-Ala + D-Glu -> ADP + phosphate + UDP-N-acetylmuramoyl-L-Ala-D-Glu; Staphylococcus aureus [Nathenson 1964, Patin 2010]
- ATP + UDP-N-acetylmuramoyl-L-Ala + DL-homocysteic acid -> ADP + phosphate + UDP-N-acetylmuramoyl-L-Ala-DL-homocysteic acid; Escherichia coli [Pratviel-Sosa 1994]
- ATP + UDP-N-acetylmuramoyl-L-Ala + Glu -> ADP + phosphate + UDP-N-acetylmuramoyl-L-Ala-D-Glu; Lysinibacillus sphaericus, Staphylococcus aureus, Staphylococcus aureus Copenhagen, Escherichia coli, Bacillus subtilis, Bacillus subtilis 168 [Linnett 1974, Good 1972, Ito 1962, Mengin-Lecreulx 1982, Michaud 1987, Reusch 1982, Pratviel-Sosa 1994, Ikeda 1990, Vaganay 1996, Tanner 1996, Bertrand 1997, Pratviel-Sosa 1991]
- ATP + UDP-N-acetylmuramoyl-L-Ala + Glu -> ADP + phosphate + UDP-N-acetylmuramoyl-L-Ala-D-Glu (DL -glutamine); Staphylococcus aureus [Nathenson 1964]
- ATP + UDP-N-acetylmuramoyl-L-Ala + Glu -> ADP + phosphate + UDP-N-acetylmuramoyl-L-Ala-D-Glu (highly stereospecific for D-Glu); Escherichia coli [Kotnik 2007]
- ATP + UDP-N-acetylmuramoyl-L-Ala + Glu -> ADP + phosphate + UDP-N-acetylmuramoyl-L-Ala-D-Glu (r); Staphylococcus aureus [Nathenson 1964]
- ATP + UDP-N-acetylmuramyl-L-alanine + D-glutamate -> ADP + phosphate + UDP-N-acetylmuramoyl-L-alanyl-D-glutamate; Mycobacterium tuberculosis, Mycobacterium tuberculosis H37Ra / ATCC 25177, Escherichia coli [Thakur 2008, Bratkovic 2008]

Cofactors:
- ATP; Mycobacterium tuberculosis, Escherichia coli [Thakur 2008, Bratkovic 2008, Frlan 2008, Perdih 2008]
- ATP (ATP binding to the enzyme causes conformational changes, overview); Escherichia coli [Sink 2016]

Metals and ions:
- arsenate (increases storage stability); Escherichia coli [Auger 1998]
- Ca2+ (increases storage stability); Escherichia coli [Auger 1998]
- Cd2+ (abolishes the enzyme activity at 5mM); Escherichia coli [Auger 1998]
- Mg2+; Mycobacterium tuberculosis, Escherichia coli [Thakur 2008, Bratkovic 2008, Frlan 2008, Perdih 2008]
- Mg2+ (highly dependent on, optimal concentration: 5 mM); Escherichia coli [Pratviel-Sosa 1991]
- Mg2+ (increases storage stability); Escherichia coli [Auger 1998]
- Mg2+ (optimal concentration: 10 mM); Staphylococcus aureus [Ito 1962]
- Mg2+ (optimal concentration: 10 mM, independent of ATP concentration); Staphylococcus aureus [Nathenson 1964]
- Mg2+ (optimal concentration: 5-25 mM for the spore enzyme, 6-28 mM for the enzyme from vegetative cells); Bacillus subtilis [Reusch 1982]
- Mg2+ (required); Escherichia coli [Sink 2016]
- Mg2+ (required, optimal concentration 15 mM); Staphylococcus aureus [Patin 2010]
- Mn2+ (absolute requirement, maximal activity at concentrations of Mn2+ equimolar to ATP); Staphylococcus aureus [Nathenson 1964]
- Mn2+ (increases storage stability); Escherichia coli [Auger 1998]
- Mn2+ (optimal concentration: 1 mM); Staphylococcus aureus [Ito 1962]
- phosphate (increases storage stability); Escherichia coli [Auger 1998]
- potassium phosphate (highly dependent on, optimal concentration: 11-16 mM, inhibition above 20 mM); Escherichia coli [Pratviel-Sosa 1991]
- sulfate (increases storage stability); Escherichia coli [Auger 1998]
- vanadate (abolishes the enzyme activity at 5mM); Escherichia coli [Auger 1998]
- Zn2+ (abolishes the enzyme activity at 5mM); Escherichia coli [Auger 1998]

Inhibitors (-):
- design and synthesis of N-benzylidenesulfonohydrazide inhibitors of MurC as antibacterial agents; Escherichia coli [Frlan 2008]
- design of peptidomimetic lead compounds with the ultimate objective of small molecule chemotherapeutic development, affinity selection by immobilized MurD with addition of ATP in an attempt to achieve conformationally homogenous population of target enzymes, overview. No inhibition by peptide MD-C7C_3, i.e. CQSSPHMSC; Escherichia coli [Bratkovic 2008]
- (2R)-2-[((3-[(Z)-(4-oxo-2-thioxo-1,3-thiazolidin-5-ylidene)methyl]phenyl)carbonyl)amino]pentanedioic acid; Escherichia coli [Tomasic 2011a]
- (2R)-2-[((4-[(Z)-(4-oxo-2-thioxo-1,3-thiazolidin-5-ylidene)methyl]phenyl)carbonyl)amino]pentanedioic acid; Escherichia coli [Tomasic 2011a]
- (2R)-2-[[(7-(2-ethoxy-2-oxoethoxy)naphthalen-2-yl)sulfonyl]amino]pentanedioic acid (NMR and molecular dynamics analysis); Escherichia coli [Simcic 2009]
- (2R)-2-[[(7-(3-phenylpropoxy)naphthalen-2-yl)sulfonyl]amino]pentanedioic acid (NMR and molecular dynamics analysis); Escherichia coli [Simcic 2009]
- (2R)-2-[[(7-(4-cyanobenzyloxy)naphthalen-2-yl)sulfonyl]amino]pentanedioic acid (NMR and molecular dynamics analysis); Escherichia coli [Simcic 2009]
- (2R)-2-[[(7-(4-cyanobenzyloxy)naphthalen-2-yl)sulfonyl]amino]pentanedioic acid (calculation of binding free energies. Main driving force for binding are non-polar van der Waals-interactions); Escherichia coli [Perdih 2009]
- (2R)-2-[[(7-benzyloxynaphthalen-2-yl)sulfonyl]amino]pentanedioic acid (calculation of binding free energies. Main driving force for binding are non-polar van der Waals-interactions); Escherichia coli [Perdih 2009]
- (2R)-2-[[(7-butoxynaphthalen-2-yl)sulfonyl]amino]pentanedioic acid (NMR and molecular dynamics analysis); Escherichia coli [Simcic 2009]
- (2R)-2-[[(7-pentoxynaphthalen-2-yl)sulfonyl]amino]pentanedioic acid (calculation of binding free energies. Main driving force for binding are non-polar van der Waals-interactions); Escherichia coli [Perdih 2009]
- (2S)-2-[((4-[(Z)-(4-oxo-2-thioxo-1,3-thiazolidin-5-ylidene)methyl]phenyl)carbonyl)amino]pentanedioic acid; Escherichia coli [Tomasic 2011a]
- (R,Z)-2-(3-((1-carboxy-N-(4-((4-oxo-2-thioxothiazolidin-5-ylidene)-methyl)phenyl)formamido)methyl)benzamido)pentanedioic acid; Escherichia coli [Tomasic 2011b]
- (R,Z)-2-(3-((2-carboxy-N-(4-((4-oxo-2-thioxothiazolidin-5-ylidene)-methyl)phenyl)acetamido)methyl)benzamido)pentanedioic acid (in addition, weak activity against Gram-positive Staphylococcus aureus and Enterococcus faecalis); Escherichia coli [Tomasic 2011b]
- (R,Z)-2-(3-((3-carboxy-N-(4-((4-oxo-2-thioxothiazolidin-5-ylidene)-methyl)phenyl)propanamido)methyl)benzamido)pentanedioic acid (in addition, weak activity against Gram-positive Staphylococcus aureus and Enterococcus faecalis); Escherichia coli [Tomasic 2011b]
- (R,Z)-2-(3-((4-((2,4-dioxothiazolidin-5-ylidene)methyl)phenylamino)methyl)benzamido)pentanedioic acid; Escherichia coli [Zidar 2010]
- (R,Z)-2-(3-((4-((4-oxo-2-thioxothiazolidin-5-ylidene)methyl)phenylamino)methyl)benzamido)pentanedioic acid; Escherichia coli [Zidar 2010]
- 1-phospho-N-acetylmuramoyl-L-Ala-D-Glu; Escherichia coli [Michaud 1987]
- 2,3,4,5-tetrabromo-6-(3,6-dihydroxy-9H-xanthen-9-yl)benzoic acid (inhibitor identified by structure-based virtual screening); Escherichia coli [Turk 2009]
- 2,4,6-Trinitrobenzenesulfonic acid; Escherichia coli [Vaganay 1996]
- 2-((4-[(2S)-butan-2-ylamino]-6-(ethylamino)-1,3,5-triazin-2-yl)sulfanyl)-N-(2-chlorophenyl)acetamide (0.5 mM, 50% inhibition. Inhibitory to both MurC and MurD, ECs 6.3.2.8 and 6.3.2.9, respectively); Escherichia coli [Tomasic 2012]
- 2-([2-(2-naphthylsulfonyl)hydrazono)methyl]phenyl 2-nitrobenzenesulfonate (71% inhibition at 0.05 mM); Escherichia coli [Frlan 2008]
- 2-([2-(2-naphthylsulfonyl)hydrazono)methyl]phenyl 3-nitrobenzenesulfonate (70% inhibition at 0.05 mM); Escherichia coli [Frlan 2008]
- 2-([2-(2-naphthylsulfonyl)hydrazono)methyl]phenyl 4-nitrobenzenesulfonate; Escherichia coli [Frlan 2008]
- 2-([2-(naphthalen-2-ylsulfonyl)hydrazono]methyl)phenyl 2-(benzo[d][1,3]dioxol-5-yl)acetate (49% inhibition at 0.10 mM); Escherichia coli [Frlan 2008]
- 2-[([6-[(4-cyano-2-fluorobenzyl)oxy]naphthalen-2-yl]sulfonyl)amino]-5-hydroxybenzoic acid; Escherichia coli [Sosic 2011]
- 2-[([6-[(4-cyano-2-fluorobenzyl)oxy]naphthalen-2-yl]sulfonyl)amino]benzene-1,4-dicarboxylic acid; Escherichia coli [Sosic 2011]
- 2-bromo-N-(4-([2-(2-naphthylsulfonyl)hydrazono]methyl)phenyl)benzamide; Escherichia coli [Frlan 2008]
- 3-([[(5-amino-1,3,4-thiadiazol-2-yl)sulfanyl]acetyl]amino)-4-methylbenzoic acid; Escherichia coli [Kristan 2009]
- 3-bromo-N-(4-([2-(2-naphthylsulfonyl)hydrazono]methyl)phenyl)benzamide; Escherichia coli [Frlan 2008]
- 4-([(5-methyl-1,3,4-thiadiazol-2-yl)sulfanyl]methyl)-6-(naphthalen-2-ylmethyl)-1,3,5-triazin-2-amine (0.5 mM, 33% inhibition. Inhibitory to both MurC and MurD, ECs 6.3.2.8 and 6.3.2.9, respectively); Escherichia coli [Tomasic 2012]
- 4-[([6-[(4-cyano-2-fluorobenzyl)oxy]naphthalen-2-yl]sulfonyl)amino]benzene-1,3-dicarboxylic acid; Escherichia coli [Sosic 2011]
- 4-[([6-[(4-cyano-2-fluorobenzyl)oxy]naphthalen-2-yl]sulfonyl)amino]cyclohexane-1,3-dicarboxylic acid; Escherichia coli [Sosic 2011]
- 4-cyano-N-(4-([2-(2-naphthylsulfonyl)hydrazono]methyl)phenyl)benzamide (78% inhibition at 0.05 mM); Escherichia coli [Frlan 2008]
- 6-([(1,1-dioxidotetrahydrothiophen-3-yl)sulfanyl]methyl)-N-(2-phenylethyl)-1,3,5-triazine-2,4-diamine (0.25 mM, 11% inhibition. Inhibitory to both MurC and MurD, ECs 6.3.2.8 and 6.3.2.9, respectively); Escherichia coli [Tomasic 2012]
- 6-[(1-methyl-1H-imidazol-2-yl)sulfanyl]-N,N'-diphenyl-1,3,5-triazine-2,4-diamine (0.5 mM, 30% inhibition. Inhibitory to both MurC and MurD, ECs 6.3.2.8 and 6.3.2.9, respectively); Escherichia coli [Tomasic 2012]
- 6-bromo-2-(4-ethoxyphenyl)quinoline-4-carboxylic acid; Mycobacterium tuberculosis [Isa 2019]
- [1-[(6-Uridinediphospho)hexanamido]ethyl](2,4-dicarboxybutyl)phosphinate pentasodium salt (good inhibitor, closely resembles the tetrahedral intermediate that is presumed to form the ligation reaction); Escherichia coli [Tanner 1996]
- aminothiazole; Mycobacterium tuberculosis [Isa 2019]
- ATP (substrate inhibition); Mycobacterium tuberculosis [Isa 2019]
- benzylidene rhodanines (possess MurC inhibitory activity in the low micromolar range); Escherichia coli [Frlan 2008]
- beta,gamma-methyleneadenosine 5'-triphosphate (nonhydrolyzable ATP analogue); Escherichia coli [Kristan 2009]
- CPAHWPHPC (i.e. peptide MD-C7C_1, inhibits MurD); Escherichia coli [Bratkovic 2008]
- CSAWSNKFC (i.e. peptide MD-C7C_2, inhibits MurD); Escherichia coli [Bratkovic 2008]
- D-2-Aminoadipic acid; Escherichia coli [Michaud 1987]
- D-Asp (weak); Escherichia coli [Michaud 1987]
- D-erythro-3-Methylglutamic acid; Escherichia coli [Pratviel-Sosa 1994]
- D-erythro-4-Methylglutamic acid; Escherichia coli [Pratviel-Sosa 1994]
- D-Gln (weak); Escherichia coli [Michaud 1987]
- D-pyroglutamic acid; Escherichia coli [Michaud 1987]
- dihydrouridine 5'-diphosphate-N-acetylmuramoyl-L-Ala-D-Glu; Escherichia coli [Michaud 1987]
- DL-2-Amino-4-phosphonobutyric acid; Escherichia coli [Michaud 1987]
- DL-2-aminopimelic acid; Escherichia coli [Michaud 1987]
- DL-homocysteic acid; Escherichia coli [Pratviel-Sosa 1994]
- generation of MurD 3D models using crystal structures of PDB entries 1EEH and 2JFF as templates in Modeller9v7 and generation of an in-house library of 1,496 MurD inhibitor analogs. Virtual screening of the best-ranked compounds with pharmacokinetics property prediction has provided 17 MurD inhibitors for developing anti-leptospirosis drug targeting peptidoglycan biosynthesis pathway; Leptospira interrogans [Umamaheswari 2010]
- HLPTSSLFDTTG; Pseudomonas aeruginosa [Paradis-Bleau 2006]
- HSSWYIQHFPPL (i.e. peptide MD-12, inhibits MurD); Escherichia coli [Bratkovic 2008]
- L-Glu; Escherichia coli [Michaud 1987]
- L-Glu (50 mM, product inhibition); Lysinibacillus sphaericus [Linnett 1974]
- Mg2+; Lysinibacillus sphaericus [Linnett 1974]
- Mn2+ (weak); Lysinibacillus sphaericus [Linnett 1974]
- N'-((2-[(2-nitrobenzyl)oxy]phenyl)methylidene)-2-naphthalenesulfonohydrazide; Escherichia coli [Frlan 2008]
- N'-((2-[(3-nitrobenzyl)oxy]phenyl)methylidene)-2-naphthalenesulfonohydrazide (70% inhibition at 0.05 mM); Escherichia coli [Frlan 2008]
- N'-((2-[(4-cyanobenzyl)oxy]phenyl)methylidene)(2-fluorophenyl)methanesulfonohydrazide (39% inhibition at 0.10 mM); Escherichia coli [Frlan 2008]
- N'-((2-[(4-cyanobenzyl)oxy]phenyl)methylidene)(phenyl)methanesulfonohydrazide (58% inhibition at 0.10 mM); Escherichia coli [Frlan 2008]
- N'-((2-[(4-cyanobenzyl)oxy]phenyl)methylidene)-2-naphthalenesulfonohydrazide; Escherichia coli [Frlan 2008]
- N'-((2-[(4-cyanobenzyl)oxy]phenyl)methylidene)-2-nitrobenzenesulfonohydrazide (86% inhibition at 0.10 mM); Escherichia coli [Frlan 2008]
- N'-((2-[(4-cyanobenzyl)oxy]phenyl)methylidene)-3-nitrobenzenesulfonohydrazide (74% inhibition at 0.10 mM); Escherichia coli [Frlan 2008]
- N'-((2-[(4-cyanobenzyl)oxy]phenyl)methylidene)[4-(trifluoromethyl)phenyl]methanesulfonohydrazide (57% inhibition at 0.10 mM); Escherichia coli [Frlan 2008]
- N'-((3-[(3-nitrobenzyl)oxy]phenyl)methylidene)-2-naphthalenesulfonohydrazide (61% inhibition at 0.05 mM); Escherichia coli [Frlan 2008]
- N-(2-([2-(2-naphthylsulfonyl)hydrazono]methyl)phenyl)-3,5-dinitrobenzamide; Escherichia coli [Frlan 2008]
- N-(2-([2-(2-naphthylsulfonyl)hydrazono]methyl)phenyl)-4-nitrobenzamide; Escherichia coli [Frlan 2008]
- N-(3-[[(carboxyacetyl)[4-[(Z)-(2,4-dioxo-1,3-thiazolidin-5-ylidene)methyl]phenyl]amino]methyl]benzoyl)-D-glutamic acid; Escherichia coli [Tomasic 2011b]
- N-(4-([2-(2-naphthylsulfonyl)hydrazono]methyl)phenyl)-2-naphthamide (19% inhibition at 0.01 mM); Escherichia coli [Frlan 2008]
- N-(4-([2-(2-naphthylsulfonyl)hydrazono]methyl)phenyl)-2-nitrobenzamide; Escherichia coli [Frlan 2008]
- N-(4-([2-(2-naphthylsulfonyl)hydrazono]methyl)phenyl)-3,5-dinitrobenzamide (78% inhibition at 0.10 mM); Escherichia coli [Frlan 2008]
- N-(4-([2-(2-naphthylsulfonyl)hydrazono]methyl)phenyl)-4-nitrobenzamide (81% inhibition at 0.05 mM); Escherichia coli [Frlan 2008]
- N-(4-([2-(2-naphthylsulfonyl)hydrazono]methyl)phenyl)benzamide (56% inhibition at 0.10 mM); Escherichia coli [Frlan 2008]
- N-(6-butoxy-naphthalene-2-sulfonyl)-D-glutamic acid (competitive versus D-Glu, non-competitive versus ATP and UDP-N-acetylmuramoyl-L-Ala); Escherichia coli [Kotnik 2007]
- N-(6-butoxy-naphthalene-2-sulfonyl)-L-glutamic acid (competitive versus D-Glu, non-competitive versus UDP-N-acetylmuramoyl-L-Ala); Escherichia coli [Kotnik 2007]
- N-([(2S)-2-[(2-naphthylsulfonyl)amino]propyl]-sulfonyl)-D-glutamic acid (1 mM, 75% residual activity); Escherichia coli [Humljan 2006]
- N-([(2S)-2-[([1,1'-biphenyl]-4-yl-sulfonyl)amino]-propyl]sulfonyl)-D-glutamic acid (1 mM, 70% residual activity); Escherichia coli [Humljan 2006]
- N-[((2S)-2-[[(E)-3-(1,3-benzodioxol-5-yl)-2-propenoyl]amino]propyl)sulfonyl]-D-glutamic acid (1 mM, 80% residual activity); Escherichia coli [Humljan 2006]
- N-[2-fluoro-5-[([4-[(Z)-(4-oxo-2-thioxo-1,3-thiazolidin-5-ylidene)methyl]phenyl]amino)methyl]benzoyl]-D-glutamic acid; Escherichia coli [Tomasic 2011b]
- N-[[(2S)-2-(1,3-dioxo-1,3-dihydro-2H-isoindol-2-yl)propyl]sulfonyl]-D-glutamic acid (1 mM, 74% residual activity); Escherichia coli [Humljan 2006]
- N-[[(2S)-2-([2-[2-(acetylamino)phenoxy]acetyl]-amino)propyl]sulfonyl]-D-glutamic acid (1 mM, 93% residual activity); Escherichia coli [Humljan 2006]
- N-[[2-(1,3-dioxo-1,3-dihydro-2H-isoindol-2-yl)-ethyl]sulfonyl]-D-glutamic acid (1 mM, 77% residual activity); Escherichia coli [Humljan 2006]
- Phosphinate (an analogue of UDP-N-acetylmuramoyl-dipeptide, the N-acetylmuramoyl moiety being replaced by a hexanoyl chain and the peptide bond between L-Ala and D-Glu by a tetrahedral phosphinate bond); Escherichia coli [Vaganay 1996]
- potassium phosphate (highly dependent on, optimal concentration: 11-16 mM, inhibition above 20 mM, phosphate ion is responsible for inhibition); Escherichia coli [Pratviel-Sosa 1991]
- RPTHSPI (peptides are synthesized from consensus sequences to evaluate their inhibitory potential against the essential MurD enzyme. The C-7-C mers MurDp1 (RPTHSPI) gives a decrease of MurD ATPase activity with a significant IC50 value of 4 mM. The 12 mers MurDp2 (HLPTSSLFDTTG) inhibits MurD with an IC50 value of 15 mM indicating a weak inhibition. Both peptides show a correlation between an increase in concentration versus an increase in inhibition values); Pseudomonas aeruginosa [Paradis-Bleau 2006]
- strophanthidin (i.e. PubChem6185); Mycobacterium tuberculosis [Isa 2019]
- synthesis and evaluation of a series of transition-state analog inhibitors; Escherichia coli [Gegnas 1998]
- UDP-N-acetylmuramoyl-L-Ala-D-Glu; Escherichia coli [Mengin-Lecreulx 1982, Michaud 1987]
- ZINC11881196; Mycobacterium tuberculosis [Isa 2019]
- ZINC12247644; Mycobacterium tuberculosis [Isa 2019]
- ZINC14995379; Mycobacterium tuberculosis [Isa 2019]

References:
[Linnett 1974] Linnett, P.E.; Tipper, D.J. Cell wall polymers of Bacillus sphaericus: activities of enzymes involved in peptidoglycan precursor synthesis during sporulation (1974), J. Bacteriol., 120, 342-354.
[Good 1972] Good, C.M.; Tipper, D.J. Conditional mutants of Staphylococcus aureus defective in cell wall precursor synthesis (1972), J. Bacteriol., 111, 231-241.
[Ito 1962] Ito, E.; Strominger, J.L. Enzymatic synthesis of the peptide in bacterial uridine nucleotides. I. Enzymatic addition of L-alanine, D-glutamic acid, and L-lysine (1962), J. Biol. Chem., 237, 2689-2695.
[Mengin-Lecreulx 1982] Mengin-Lecreulx, D.; Flouret, B.; Van Heijenoort, J. Cytoplasmic steps of peptidoglycan synthesis in Escherichia coli (1982), J. Bacteriol., 151, 1109-1117.
[Michaud 1987] Michaud, C.; Blanot, D.; Flouret, B.; van Heijenoort, J. Partial purification and specificity studies of the D-glutamate-adding and D-alanyl-D-alanine-adding enzymes from Escherichia coli K12 (1987), Eur. J. Biochem., 166, 631-637.
[Reusch 1982] Reusch, V.M.; Hale, S.G.; Hurly, B.J. Levels of cell wall enzymes in endospores and vegetative cells of Bacillus subtilis (1982), J. Bacteriol., 152, 1147-1153.
[Nathenson 1964] Nathenson, S.G.; Strominger, J.L.; Ito, E. Enzymatic synthesis of the peptide in bacterial uridine nucleotides. IV. Purification and properties of alpha-glutamic acid-adding enzyme (1964), J. Biol. Chem., 239, 1773-1776.
[Pratviel-Sosa 1994] Pratviel-Sosa, F.; Acher, F.; Trigalo, F.; Blanot, D.; Azerad, R.; van Heijenoort, J. Effect of various analogous of D-glutamic acid on the D-glutamate-adding enzyme from Escherichia coli (1994), FEMS Microbiol. Lett., 115, 223-228.
[Ikeda 1990] Ikeda, M.; Wachi, M.; Ishino, F.; Matsuhashi, M. Nucleotide sequence involving murD and an open reading frame ORF-Y spacing murF and ftsW in Escherichia coli (1990), Nucleic Acids Res., 18, 1058.
[Vaganay 1996] Vaganay, S.; Tanner, M.E.; van Heijenoort, J.; Blanot, D. Study of the reaction mechanism of the D-glutamic acid-adding enzyme from Escherichia coli (1996), Microb. Drug Resist., 2, 51-54.
[Tanner 1996] Tanner, M.E.; Vaganay, S.; van Heijenoort, J.; Blanot, D. Phosphinate inhibitors of the D-glutamic acid-adding enzyme of peptidoglycan biosynthesis (1996), J. Org. Chem., 61, 1756-1760.
[Bertrand 1997] Bertrand, J.A.; Auger, G.; Fanchon, E.; Martin, L.; Blanot, D.; van Heijenoort, J.; Dideberg, O. Crystal structure of UDP-N-acetylmuramoyl-L-alanine:D-glutamate ligase from Escherichia coli (1997), EMBO J., 16, 3416-3425.
[Pratviel-Sosa 1991] Pratviel-Sosa, F.; Mengin-Lecreulx, D.; van Heijenoort, J. Over-production, purification and properties of the uridine diphosphate N-acetylmuramoyl-L-alanine:D-glutamate ligase from Escherichia coli (1991), Eur. J. Biochem., 202, 1169-1176.
[Bouhss 1999a] Bouhss, A.; Dementin, S.; Parquet, C.; Mengin-Lecreulx, D.; Bertrand, J.A.; Le Beller, D.; Dideberg, O.; van Heijenoort, J.; Blanot, D. Role of the ortholog and paralog amino acid invariants in the active site of the UDP-MurNAc-L-alanine:D-glutamate ligase (MurD) (1999), Biochemistry, 38, 12240-12247.
[Gegnas 1998] Gegnas, L.D.; Waddell, S.T.; Chabin, R.M.; Reddy, S.; Wong, K.K. Inhibitors of the bacterial cell wall biosynthesis enzyme MurD (1998), Bioorg. Med. Chem. Lett., 8, 1643-1648.
[Bouhss 1999b] Bouhss, A.; Dementin, S.; van Heijenoort, J.; Parquet, C.; Blanot, D. Formation of adenosine 5'-tetraphosphate from the acyl phosphate intermediate: a difference between the MurC and MurD synthetases of Escherichia coli (1999), FEBS Lett., 453, 15-19.
[El-Sherbeini 1998] El-Sherbeini, M.; Geissler, W.M.; Pittman, J.; Yuan, X.; Wong, K.K.; Pompliano, D.L. Cloning and expression of Staphylococcus aureus and Streptococcus pyogenes murD genes encoding uridine diphosphate N-acetylmuramoyl-L-alanine:D-glutamate ligases (1998), Gene, 210, 117-125.
[Bertrand 1999] Bertrand, J.A.; Auger, G.; Martin, L.; Fanchon, E.; Blanot, D.; Le Beller, D.; van Heijenoort, J.; Dideberg, O. Determination of the MurD mechanism through crystallographic analysis of enzyme complexes (1999), J. Mol. Biol., 289, 579-590.
[Bertrand 2000] Bertrand, J.A.; Fanchon, E.; Martin, L.; Chantalat, L.; Auger, G.; Blanot, D.; van Heijenoort, J.; Dideberg, O. "Open" structures of MurD: domain movements and structural similarities with folylpolyglutamate synthetase (2000), J. Mol. Biol., 301, 1257-1266.
[Bouhss 2002] Bouhss, A.; Dementin, S.; Van Heijenoort, J.; Parquet, C.; Blanot, D. MurC and MurD synthetases of peptidoglycan biosynthesis: borohydride trapping of acyl-phosphate intermediates (2002), Methods Enzymol., 354, 189-196.
[Auger 1998] Auger, G.; Martin, L.; Bertrand, J.; Ferrari, P.; Fanchon, E.; Vaganay, S.; Petillot, Y.; van Heijenoort, J.; Blanot, D.; Dideberg, O. Large-scale preparation, purification, and crystallization of UDP-N-acetylmuramoyl-L-alanine: D-glutamate ligase from Escherichia coli (1998), Protein Expr. Purif., 13, 23-29.
[Kotnik 2007] Kotnik, M.; Humljan, J.; Contreras-Martel, C.; Oblak, M.; Kristan, K.; Herve, M.; Blanot, D.; Urleb, U.; Gobec, S.; Dessen, A.; Solmajer, T. Structural and functional characterization of enantiomeric glutamic acid derivatives as potential transition state analogue inhibitors of MurD ligase (2007), J. Mol. Biol., 370, 107-115.
[Paradis-Bleau 2006] Paradis-Bleau, C.; Beaumont, M.; Boudreault, L.; Lloyd, A.; Sanschagrin, F.; Bugg, T.D.; Levesque, R.C. Selection of peptide inhibitors against the Pseudomonas aeruginosa MurD cell wall enzyme (2006), Peptides, 27, 1693-1700.
[Humljan 2006] Humljan, J.; Kotnik, M.; Boniface, A.; Solmajer, T.; Urleb, U.; Blanot, D.; Gobec, S. A new approach towards peptidosulfonamides: synthesis of potential inhibitors of bacterial peptidoglycan biosynthesis enzymes MurD and MurE (2006), Tetrahedron, 62, 10980-10988.
[Thakur 2008] Thakur, M.; Chakraborti, P.K. Ability of PknA, a mycobacterial eukaryotic-type serine/threonine kinase, to transphosphorylate MurD, a ligase involved in the process of peptidoglycan biosynthesis (2008), Biochem. J., 415, 27-33.
[Bratkovic 2008] Bratkovic, T.; Lunder, M.; Urleb, U.; Strukelj, B. Peptide inhibitors of MurD and MurE, essential enzymes of bacterial cell wall biosynthesis (2008), J. Basic Microbiol., 48, 202-206.
[Frlan 2008] Frlan, R.; Kovac, A.; Blanot, D.; Gobec, S.; Pecar, S.; Obreza, A. Design and synthesis of novel N-benzylidenesulfonohydrazide inhibitors of MurC and MurD as potential antibacterial agents (2008), Molecules, 13, 11-30.
[Perdih 2008] Perdih, A.; Hodoscek, M.; Solmajer, T. MurD ligase from E. coli: Tetrahedral intermediate formation study by hybrid quantum mechanical/molecular mechanical replica path method (2008), Proteins, 15, 744-759.
[Turk 2009] Turk, S.; Kovac, A.; Boniface, A.; Bostock, J.M.; Chopra, I.; Blanot, D.; Gobec, S. Discovery of new inhibitors of the bacterial peptidoglycan biosynthesis enzymes MurD and MurF by structure-based virtual screening (2009), Bioorg. Med. Chem., 17, 1884-1889.
[Kristan 2009] Kristan, K.; Kotnik, M.; Oblak, M.; Urleb, U. New high-throughput fluorimetric assay for discovering inhibitors of UDP-N-acetylmuramyl-L-alanine: D-glutamate (MurD) ligase (2009), J. Biomol. Screen., 14, 412-418.
[Simcic 2009] Simcic, M.; Hodoscek, M.; Humljan, J.; Kristan, K.; Urleb, U.; Kocjan, D.; Grdadolnik, S.G. NMR and molecular dynamics study of the binding mode of naphthalene-N-sulfonyl-D-glutamic acid derivatives: novel MurD ligase inhibitors (2009), J. Med. Chem., 52, 2899-2908.
[Perdih 2009] Perdih, A.; Bren, U.; Solmajer, T. Binding free energy calculations of N-sulphonyl-glutamic acid inhibitors of MurD ligase (2009), J. Mol. Model., 15, 983-996.
[Patin 2010] Patin, D.; Boniface, A.; Kovac, A.; Hervé, M.; Dementin, S.; Barreteau, H.; Mengin-Lecreulx, D.; Blanot, D. Purification and biochemical characterization of Mur ligases from Staphylococcus aureus (2010), Biochimie, 92, 1793-1800.
[Sosic 2011] Sosic, I.; Barreteau, H.; Simcic, M.; Sink, R.; Cesar, J.; Zega, A.; Grdadolnik, S.G.; Contreras-Martel, C.; Dessen, A.; Amoroso, A.; Joris, B.; Blanot, D.; Gobec, S. Second-generation sulfonamide inhibitors of d-glutamic acid-adding enzyme: Activity optimisation with conformationally rigid analogues of D-glutamic acid (2011), Eur. J. Med. Chem., 46, 2880-2894.
[Tomasic 2011a] Tomasic, T.; Kovac, A.; Simcic, M.; Blanot, D.; Grdadolnik, S.G.; Gobec, S.; Kikelj, D.; Peterlin Masic, L. Novel 2-thioxothiazolidin-4-one inhibitors of bacterial MurD ligase targeting D-Glu- and diphosphate-binding sites (2011), Eur. J. Med. Chem., 46, 3964-3975.
[Umamaheswari 2010] Umamaheswari, A.; Pradhan, D.; Hemanthkumar, M. Virtual screening for potential inhibitors of homology modeled Leptospira interrogans MurD ligase (2010), J. Chem. Biol., 13, 175-187.
[Zidar 2010] Zidar, N.; Tomasic, T.; Sink, R.; Rupnik, V.; Kovac, A.; Turk, S.; Patin, D.; Blanot, D.; Contreras Martel, C.; Dessen, A.; Mueller Premru, M.; Zega, A.; Gobec, S.; Peterlin Masic, L.; Kikelj, D. Discovery of novel 5-benzylidenerhodanine and 5-benzylidenethiazolidine-2,4-dione inhibitors of MurD ligase (2010), J. Med. Chem., 53, 6584-6594.
[Tomasic 2011b] Tomasic, T.; Zidar, N.; Sink, R.; Kovac, A.; Blanot, D.; Contreras-Martel, C.; Dessen, A.; Muller-Premru, M.; Zega, A.; Gobec, S.; Kikelj, D.; Peterlin Masic, L. Structure-based design of a new series of D-glutamic acid based inhibitors of bacterial UDP-N-acetylmuramoyl-l-alanine:d-glutamate ligase (MurD) (2011), J. Med. Chem., 54, 4600-4610.
[Tomasic 2012] Tomasic, T.; Kovac, A.; Klebe, G.; Blanot, D.; Gobec, S.; Kikelj, D.; Masic, L.P. Virtual screening for potential inhibitors of bacterial MurC and MurD ligases (2012), J. Mol. Model., 18, 1063-1072.
[Sink 2016] Sink, R.; Kotnik, M.; Zega, A.; Barreteau, H.; Gobec, S.; Blanot, D.; Dessen, A.; Contreras-Martel, C. Crystallographic study of peptidoglycan biosynthesis enzyme MurD: domain movement revisited (2016), PLoS ONE, 11, e0152075 .
[Isa 2019] Isa, M.A. Homology modeling and molecular dynamic simulation of UDP-N-acetylmuramoyl-L-alanine-D-glutamate ligase (MurD) from Mycobacterium tuberculosis H37Rv using in silico approach (2019), Comput. Biol. Chem., 78, 116-126.